Comparative Proteomics Analysis Reveals Unique Early Signaling Response of Saccharomyces cerevisiae to Oxidants with Different Mechanism of Action
Comparative Proteomics Analysis Reveals Unique Early Signaling Response of Saccharomyces cerevisiae to Oxidants with Different Mechanism of Action. Prajita Pandey, et al. Int J Mol Sci. 2021 Jan;22(1):167. PMC7795614, F3a

Regulation of the canonical Ran signaling pathway in S. cerevisiae response to oxidants at 3 min by (A) H2O2 and (B) CHP. Regulation of the canonical Ran signaling pathway in S. cerevisiae response to oxidants at 3 min by (C) menadione and (D) diamide. Networks were constructed using IPA® based on global untargeted proteomics analysis using label-free quantification relying on precursor ions of tryptic peptides based on high-resolution (Orbitrap) mass spectrometry. Regulation of the pathways and individual components are indicated by color: green for protein downregulation, red for protein upregulation, blue for pathway inhibition, and orange for pathway activation.

Automatic matches of the figure's words to Homo sapiens gene names (unchecked): RAN, SLC2A1, NES, RCC1, XRCC1
